Pathway: phosphatidylethanolamine biosynthesis
Organism: Actinobacillus pleuropneumoniae serotype 7 (strain AP76)

Class: Phospholipid metabolism

Sub-pathway: phosphatidylethanolamine from CDP-diacylglycerol
Step 2 of 2: Phosphatidylserine decarboxylase proenzyme, gene psd (APP7_1532), UniProt B3H2F9, EC 4.1.1.65
  a 1,2-diacyl-sn-glycero-3-phospho-L-serine + H(+) = a 1,2-diacyl-sn-glycero-3-phosphoethanolamine + CO2 [RHEA:20828]
  Cofactors: pyruvate
  Location: Cell membrane; Peripheral membrane protein
  Evidence for the pathway: by sequence model
